Organism: Homo sapiens

Complexes listed under this subunit:
- [this subunit] x4 [PDB; PDB:6q9w, PDB:3jzq, PDB:2vyr, PDB:6q9q, PDB:6q9s, PDB:6q9y, PDB:4rxz, PDB:5vk1]

Subunit: MDM4